# E2F8
Organism: Homo sapiens
Identifier: A0AVK6
Protein name: Transcription factor E2F8

Regulation collected from pathway and interaction resources:
- E2F7 (Transcription factor E2F7) activates E2F8 [ACSN, SPIKE; PMID 16179649, 18202719, 18319725]
- CHEK1 (Serine/threonine-protein kinase Chk1) inhibits E2F8 [SIGNOR; PMID 29363506]
- E2F1 (Transcription factor E2F1) activates E2F8 [ACSN; PMID 16179649]
- Transcription factors without a cited paper, each regulates transcription of E2F8: E2F4 [IntAct, PAZAR, DoRothEA confidence A]; E2F7 [ARACNe-GTEx, IntAct, JASPAR, DoRothEA confidence B]

Intercellular roles and location: intracellular